Phospholipid metabolism in Aliarcobacter butzleri (strain RM4018) (Arcobacter butzleri)

Class: Lipid metabolism

Member: Phosphate acyltransferase, gene plsX (Abu_0294), UniProt A8ERJ5, EC 2.3.1.274
  a fatty acyl-[ACP] + phosphate = an acyl phosphate + holo-[ACP] [RHEA:42292]
  Location: Cytoplasm
  Evidence for the pathway: by sequence model
Member: Glycerol-3-phosphate acyltransferase, gene plsY (Abu_2034), UniProt A8EWC8, EC 2.3.1.275
  an acyl phosphate + sn-glycerol 3-phosphate = a 1-acyl-sn-glycero-3-phosphate + phosphate [RHEA:34075]
  Location: Cell inner membrane; Multi-pass membrane protein
  Evidence for the pathway: by sequence model
